MITF-M-regulated melanocyte development

Organism: Homo sapiens
Source: Reactome R-HSA-9730414

Melanocyte Inducing Factor (MITF, also known as Microphthalmia-associated transcription factor) is a key regulator of melanocyte differentiation and development during embryogenesis, of differentiation of melanocyte stem cells post-natally, and of melanoma cells.
Melanocytes are cells that possess specialized organelles called melanosomes that synthesize eumelanin and pheomelanin from tyrosine in a series of reactions. Melanosomes are transferred from cutaneous melanocytes to adjacent keratinocytes to provide protection against UV as well as coloration of skin, eye, hair, feathers and scales. Besides being found in the basal layer of the skin, melanocytes are also present in hair follicles, the inner ear and in the iris eye, among other places. The eye also contains a layer of melanosome-containing cells behind the retina, called the retinal pigment epithelium (RPE) (reviewed in Mort et al, 2015; D'Mello et al, 2016; Goding and Arnheiter, 2019; Le et al, 2021; Cui and Man, 2023).
Cutaneous melanocytes and their precursors, melanoblasts, arise during embryogenesis from neural crest cells that migrate dorsolaterally through the developing embryo (reviewed in Mort et al, 2015). They also arise from glial/melanoblast precursors migrating on a ventromedial pathway and along nerves (Adameyko et al, 2009). Expression of MITF is a key determinant of melanocyte fate, and mutations in MITF are associated with a variety of defects in pigmentation as well as with deafness (due to absence of melanocytes in the inner ear) and microphthalmia (due to aberrant development of retina and RPE), among other conditions (reviewed in White and Zon, 2008; Mort et al, 2015; Goding and Arnheiter, 2019; Le et al, 2021).
The gene for MITF encodes several distinct isoforms based on alternative splicing. The gene has a 3' portion consisting of exons 2-9 that are generally shared by all transcripts. In mice and humans, the upstream region of the gene contains 9 exons, some of them coding, some not, and each regulated by its own promoter. Most of them are spliced to exon 2 via a common exon 1B. An exception is exon 1M which is directly spliced to exon 2, giving rise to the so-called M-isoform of MITF. This arrangement gives rise to a number of different mRNA and protein isoforms with preferential expression patterns. Exon 1A-containing transcripts, for instance, are ubiquitously expressed, exon 1H-containing transcripts are highly expressed in the heart, exon 1D-containing transcripts are expressed in the RPE, and exon 1M-containing transcripts are expressed in neural crest-derived melanocytes. Nevertheless, there is little information on whether the different isoforms have different functions except that exon 1B-containing transcripts (but not MITF-M) harbor a sequence subject to mTORC1 regulation (reviewed in Goding and Arnheiter, 2019; Vu et al, 2020). Most if not all transcripts come in two additional splice versions, one including and one excluding 18 bp of part of exon 6, called exon 6A, which encodes 6 amino acids lying upstream of the DNA-binding domain and which is regulated by MAPK signaling (Primot et al, 2010). They are usually referred to as the (+) and (-) versions of MITF. While the (-) version of a fragment of MITF-M has slightly reduced DNA-binding affinity compared to the (+) version, no specific role has so far been found for exon 6A (Pogenburg et al, 2012). Cell-based assays suggest that MITF (+) has a strong inhibitory effect on cellular proliferation relative to the (-) version, and MITF (-) is expressed at high levels in melanoma cells (Bismuth et al, 2005; Primot et al, 2010).
This pathway focuses on the activity of the melanocyte lineage-specific transcription factor MITF-M, although some of the biology described may also be relevant for other MITF isoforms.
References, PMID: 32846025, 19895547, 16162175, 25670789, 27428965, 31123060, 38078014, 19837037, 18786412, 34021746, 23207919

Part of: Developmental Biology
Sub-pathways:
- Transcriptional and post-translational regulation of MITF-M expression and activity
- MITF-M-dependent gene expression

Participating genes (sub-pathways included) (160): ACTB, ACTL6A, AGO1, AGO2, AGO3, AGO4, AIMP1, AIMP2, AKT2, AKT3, ALX3, ARID1A, ARID1B, ASAH1, ATP6AP2, ATP6V0A1, ATP6V0B, ATP6V0C, ATP6V0D1, ATP6V0E1, ATP6V0E2, ATP6V1A, ATP6V1B2, ATP6V1C1, ATP6V1D, ATP6V1E1, ATP6V1F, ATP6V1G1, ATP6V1H, BCL2, BCL2A1, BCL7A, BCL7B, BCL7C, BIRC7, BRCA1, CCNB1, CCND1, CDC25B, CDH1, CDH2, CDK2, CDKN1A, CDKN2A, CEACAM1, CREB1, CREBBP, CSF1, CTNNB1, DARS1, DCT, DIAPH1, DICER1, DPF1, DPF2, DPF3, EDIL3, EDN1, EDN3, EDNRB, EEF1E1, EP300, EPRS1, FOXD3, GMPR, GPR143, GSK3B, GXYLT2, HDAC1, HINT1, IARS1, ID1, IRF4, ITGA2, KARS1, KIT, KITLG, LARS1, LEF1, LIG1, MAPK1, MAPK14, MAPK3, MARK3, MARS1, MC1R, MC3R, MC4R, MC5R, MCM2, MCM5, MET, MIR211, MITF, MLANA, MLPH, MOV10, MYO5A, MYRIP, PAX3, PLK1, PMEL, POMC, POU3F2, PPARGC1A, PXDN, PXN, QARS1, RAB27A, RARS1, RPS6KA1, SERPINE1, SIN3A, SIRT1, SMARCA2, SMARCA4, SMARCB1, SMARCC1, SMARCC2, SMARCD1, SMARCD2, SMARCD3, SMARCE1, SNAI2, SOX10, SOX2, SOX9, SS18, SS18L1, STT3B, SUMO1, SYTL2, TBX2, TBX3, TCF7, TCF7L1, TCF7L2, TERT, TFAP2A, TFE3, TFEB, TFEC, TNFSF11, TNRC6A, TNRC6B, TNRC6C, TRPM1, TYR, TYRP1, UBE2I, USF1, WNT3A, XPO1, YWHAB, YWHAE, YWHAG, YWHAH, YWHAZ, ZEB1, ZIC1